Reaction: cis-4-(7-Hydroxtpyren-8-yl)-2-oxobut-3-enoate <=> 7,8-Dihydropyrene-8-carboxylate
KEGG reaction R09202

[Equation]
cis-4-(7-Hydroxtpyren-8-yl)-2-oxobut-3-enoate <=> 7,8-Dihydropyrene-8-carboxylate

[Compounds]
- cis-4-(7-Hydroxtpyren-8-yl)-2-oxobut-3-enoate (C18271, C20H12O4)
- 7,8-Dihydropyrene-8-carboxylate (C18273, C17H12O2)

[Substrate-product pairs]
- cis-4-(7-Hydroxtpyren-8-yl)-2-oxobut-3-enoate / 7,8-Dihydropyrene-8-carboxylate (RC03016)

[Pathways]
- Polycyclic aromatic hydrocarbon degradation (map00624)
- Microbial metabolism in diverse environments (map01120)

[Comment]
- unclear reaction
